DNAJC8 (DnaJ (Hsp40) homolog, subfamily C, member 8)
Signalling relations curated in SPIKE. Organism: Homo sapiens.

Member of: Spliceosomal A Complex (complex); Spliceosomal active C complex with lariat containi (complex)
Interacts with: CSH1 (Y2H) [PMID 17145710]; SF3A2 [PMID 17332742]